Dihydropyrimidinase Deficiency
Source: PathBank, through Pathway Commons. Organism: Homo sapiens.
Pathway Commons derived these pairs by rule from the database's reactions. Any PMIDs belong to those reactions, and may not test the pair.

Binary relations derived from the pathway's reactions:
- AK3 catalyses a step that precedes the step catalysed by CANT1, CTPS1, ITPA, NME6.
- CAD catalyses a step that precedes the step catalysed by DHODH [PMID 165196, 2565865, 6105839, 8619816, 9693067, 10727948 and 2 more].
- CANT1 catalyses a step that precedes the step catalysed by CMPK2, NT5C2, RRM2, RRM2B, TYMS.
- CDA catalyses a step that precedes the step catalysed by TK1 [PMID 7923172, 8001985, 8422236, 9342341, 12535661, 14744791 and 2 more]; TYMP [PMID 7284378, 7923172].
- CMPK1 catalyses a step that precedes the step catalysed by AK3; NME6 [PMID 10462544, 11912132]; RRM2B [PMID 6997299, 8483833, 10462544, 11912132]; RRM2 [PMID 10462544, 11912132, 14729598, 16376858].
- CMPK2 catalyses a step that precedes the step catalysed by AK3, NME6, NT5C2, RRM2B; RRM2 [PMID 16376858].
- CTPS1 catalyses a step that precedes the step catalysed by CANT1 [PMID 16179339]; NME6.
- DCTD catalyses a step that precedes the step catalysed by TYMS [PMID 2243092, 2656695, 7642519, 7685356, 8448179, 11278511 and 1 more].
- DPYD catalyses a step that precedes the step catalysed by DPYS [PMID 1512248, 8083224, 8221682, 8973361, 9718352, 14705962].
- DPYS catalyses a step that precedes the step catalysed by UPB1 [PMID 9718352, 10989446, 11508704, 15385443].
- DUT catalyses a step that precedes the step catalysed by TYMS [PMID 2656695, 8631816].
- GDA catalyses a step that precedes the step catalysed by UCKL1, UPP2.
- ITPA catalyses a step that precedes the step catalysed by CMPK1, CMPK2; NT5C2 [PMID 1383219, 2159925, 2549385, 2848805, 11133996, 11278832 and 8 more].
- NME6 catalyses a step that precedes the step catalysed by AK3, CANT1, CMPK2, RRM2B, TYMS; CTPS1 [PMID 16179339]; ITPA [PMID 7050910, 10727395, 11278832]; RRM2 [PMID 14729598, 16376858].
- NT5C2 catalyses a step that precedes the step catalysed by CDA, GDA, TYMP, UPP2.
- RRM2 catalyses a step that precedes the step catalysed by NME6 [PMID 14729598, 16376858]; TYMS.
- RRM2B catalyses a step that precedes the step catalysed by NME6, TYMS.
- TK1 catalyses a step that precedes the step catalysed by TYMS [PMID 2243092, 2656695, 9342341, 12535661, 14967037, 15611477].
- TYMP catalyses a step that precedes the step catalysed by DPYD [PMID 718961, 1512248, 1590793, 7028324, 7284378, 8221682 and 2 more].
- TYMS catalyses a step that precedes the step catalysed by NME6, NT5C2.
- UCKL1 catalyses a step that precedes the step catalysed by CMPK1 [PMID 11912132]; CMPK2, DCTD.
- UPP2 catalyses a step that precedes the step catalysed by DPYD [PMID 1512248, 6087295, 7488099, 8083224, 8221682, 9305963 and 5 more].
- (6R)-5,10-methylenetetrahydrofolate(2-) is consumed under control of TYMS [PMID 2243092, 14967037].
- 2'-deoxycytidine is consumed under control of CDA [PMID 7923172, 8001985, 8422236, 14744791, 15087440, 15689149]; UCKL1.
- UTP is consumed under control of CANT1, CTPS1, ITPA, NME6.
- Each of N-carbamoyl-L-aspartic acid, carbamoyl phosphate, L-glutamine is consumed under control of CAD.
- 5,6-dihydrouracil is consumed under control of DPYS [PMID 8973361, 9718352].
- 2'-deoxycytosine 5'-monophosphate is consumed under control of CMPK2, DCTD, NT5C2.
- 2'-deoxyuridine is consumed under control of TK1 [PMID 9342341, 12535661, 15611477]; TYMP [PMID 7284378].
- Each of 1,4-benzoquinone, (S)-dihydroorotic acid is consumed under control of DHODH.
- uridine 5'-monophosphate is consumed under control of CMPK1, CMPK2, NT5C2.
- Each of 3-ureidoisobutyric acid, N-carbamoyl-beta-alanine is consumed under control of UPB1.
- uridine is consumed under control of UCKL1 [PMID 195585, 11306702, 12199906, 14609716, 15130468]; UPP2 [PMID 7488099, 11278417, 12084455, 12849978, 19291308].
- ADP is consumed under control of AK3 [PMID 11485571]; NME6.
- dTMP is consumed under control of NT5C2, TYMS.
- CDP is consumed under control of CANT1, CMPK2, NME6, RRM2, RRM2B.
- cytidine 5'-monophosphate is consumed under control of CMPK2, NT5C2.
- hydrogencarbonate is consumed under control of CAD [PMID 19472, 4684686, 8619816].
- cytidine is consumed under control of GDA.
- Each of uracil, thymine is consumed under control of DPYD [PMID 1512248, 8083224, 8221682, 14705962].
- Each of dUMP, dUDP is consumed under control of TYMS.
- dUTP is consumed under control of DUT [PMID 8631816, 9070952, 12799180]; NME6.
- UDP is consumed under control of AK3, CANT1, NME6, RRM2, RRM2B.
- Each of CTP, dTTP is consumed under control of CANT1, NME6.
- thymidine is consumed under control of TK1 [PMID 1063125, 2026611, 3335503, 3372530, 8340387, 15733844]; TYMP [PMID 718961, 1590793, 7028324, 7284378, 9693094, 11103787].
- dTDP is consumed under control of CANT1, NME6, TYMS.
- thioredoxin disulfide is consumed under control of RRM2B [PMID 6997299, 8483833]; RRM2.
- phosphate(3-) is consumed under control of TYMP, UPP2.
- 5,6-dihydrothymine is consumed under control of DPYS [PMID 9718352].
- dCDP is consumed under control of NME6.
- (6R)-5,10-methylenetetrahydrofolate(2-) is used to produce dTMP, dihydrofolic acid.
- 2'-deoxycytidine is used to produce 2'-deoxycytosine 5'-monophosphate, ammonia; 2'-deoxyuridine [PMID 7923172, 8001985, 8422236, 14744791, 15087440, 15689149].
- UTP is used to produce ATP, CTP, UDP, dCTP, uridine 5'-monophosphate.
- orotidine 5'-phosphate is used to produce 5-O-phosphono-alpha-D-ribofuranosyl diphosphate, orotic acid, uridine 5'-monophosphate.
- N-carbamoyl-L-aspartic acid is used to produce (S)-dihydroorotic acid.
- 5,6-dihydrouracil is used to produce N-carbamoyl-beta-alanine.
- 2'-deoxycytosine 5'-monophosphate is used to produce 2'-deoxycytidine, ammonia, dCDP, dUMP.
- 2'-deoxyuridine is used to produce uracil [PMID 1590793, 6087295, 7284378, 7488099, 9305963, 11278417 and 3 more]; 2-deoxy-D-ribofuranose 1-phosphate, dUMP.
- Each of 1,4-benzoquinone, (S)-dihydroorotic acid is used to produce hydroquinone, orotic acid.
- uridine 5'-monophosphate is used to produce UDP, uridine.
- 3-ureidoisobutyric acid is used to produce 3-aminoisobutyric acid, ammonia.
- uridine is used to produce alpha-D-ribose 1-phosphate, uridine 5'-monophosphate; uracil [PMID 7488099, 11278417, 12084455, 12849978, 19291308].
- Each of orotic acid, 5-O-phosphono-alpha-D-ribofuranosyl diphosphate is used to produce orotidine 5'-phosphate.
- ADP is used to produce ATP, UTP, dUDP.
- dTMP is used to produce dTDP, thymidine.
- CDP is used to produce ATP, CTP, cytidine 5'-monophosphate, dCDP, thioredoxin.
- cytidine 5'-monophosphate is used to produce CDP, cytidine.
- Each of hydrogencarbonate, L-glutamine is used to produce carbamoyl phosphate.
- cytidine is used to produce ammonia; uridine [PMID 7923172, 8001985, 8422236, 14744791, 15087440, 15689149].
- uracil is used to produce 5,6-dihydrouracil [PMID 1260500, 1512248, 8083224, 8221682].
- dUMP is used to produce dTMP, dUDP, dihydrofolic acid.
- dUTP is used to produce ATP, dUDP, dUMP.
- UDP is used to produce UTP, dUDP, uridine 5'-monophosphate.
- carbamoyl phosphate is used to produce N-carbamoyl-L-aspartic acid.
- CTP is used to produce ATP, CDP.
- thymidine is used to produce 2-deoxy-D-ribofuranose 1-phosphate, dTMP; thymine [PMID 718961, 1590793, 7028324, 7284378, 9693094, 14725767].
- thymine is used to produce 5,6-dihydrothymine [PMID 1260500, 1512248, 8083224, 8221682, 8615641].
- dTDP is used to produce ATP, dTMP, dTTP.
- dTTP is used to produce ATP, dTDP.
- thioredoxin disulfide is used to produce dCDP, thioredoxin.
- N-carbamoyl-beta-alanine is used to produce ammonia, beta-alanine.
- phosphate(3-) is used to produce 2-deoxy-D-ribofuranose 1-phosphate, alpha-D-ribose 1-phosphate, thymine, uracil.
- 5,6-dihydrothymine is used to produce 3-ureidoisobutyric acid.
- dCDP is used to produce dCTP.
- dUDP is used to produce ATP, dUMP.
- AK3 controls production of UTP.
- CAD controls production of (S)-dihydroorotic acid, N-carbamoyl-L-aspartic acid, carbamoyl phosphate.
- CANT1 controls production of CDP, UDP, cytidine 5'-monophosphate, dTDP, dTMP, uridine 5'-monophosphate.
- CDA controls production of ammonia; 2'-deoxyuridine [PMID 7923172, 8001985, 8422236, 14744791, 15087440, 15689149].
- CMPK1 controls production of UDP.
- CMPK2 controls production of CDP, UDP, cytidine 5'-monophosphate, dCDP.
- CTPS1 controls production of CTP, dCTP.
- DCTD controls production of ammonia, dUMP.
- DHODH controls production of hydroquinone, orotic acid.
- DPYD controls production of 5,6-dihydrothymine, 5,6-dihydrouracil [PMID 1512248, 8083224, 8221682, 14705962].
- DPYS controls production of 3-ureidoisobutyric acid, N-carbamoyl-beta-alanine.
- DUT controls production of dUMP.
- GDA controls production of ammonia, uridine.
- ITPA controls production of uridine 5'-monophosphate.
- NME6 controls production of ATP, CDP, CTP, UDP, UTP, dCTP, dTDP, dTTP, dUDP.
- NT5C2 controls production of 2'-deoxycytidine, cytidine, thymidine, uridine.
- Each of RRM2, RRM2B controls production of dCDP, dUDP, thioredoxin.
- TK1 controls production of dTMP, dUMP.
- TYMP controls production of uracil [PMID 7284378]; thymine [PMID 718961, 1590793, 7028324, 7284378, 9693094, 11103787]; 2-deoxy-D-ribofuranose 1-phosphate.
- TYMS controls production of dTDP, dTMP, dUDP, dUMP, dihydrofolic acid.
- UCKL1 controls production of 2'-deoxycytosine 5'-monophosphate, uridine 5'-monophosphate.
- UPB1 controls production of 3-aminoisobutyric acid, ammonia, beta-alanine.
- UPP2 controls production of alpha-D-ribose 1-phosphate; uracil [PMID 6087295, 7488099, 9305963, 11278417, 12084455, 12849978 and 1 more].
- (6R)-5,10-methylenetetrahydrofolate(2-) reacts with dUMP.
- UTP reacts with ADP.
- Each of 2'-deoxyuridine, uridine, thymidine reacts with phosphate(3-).
- 1,4-benzoquinone reacts with (S)-dihydroorotic acid.
- orotic acid reacts with 5-O-phosphono-alpha-D-ribofuranosyl diphosphate.
- ADP reacts with CDP, CTP, UDP, dTDP, dTTP, dUDP; dUTP [PMID 7050910, 9099850].
- CDP reacts with thioredoxin disulfide.
- hydrogencarbonate reacts with L-glutamine.
- Found in complexes with one another: RRM2, RRM2B.

Genes (24): AK3, CAD, CANT1, CDA, CMPK1, CMPK2, CTPS1, DCTD, DHODH, DPYD, DPYS, DUT, GDA, ITPA, NME6, NT5C2, RRM2, RRM2B, TK1, TYMP, TYMS, UCKL1, UPB1, UPP2
Small molecules (48): (6R)-5,10-methylenetetrahydrofolate(2-); (S)-dihydroorotic acid; 1,4-benzoquinone; 2'-deoxycytidine; 2'-deoxycytosine 5'-monophosphate; 2'-deoxyuridine; 2-deoxy-D-ribofuranose 1-phosphate; 3-aminoisobutyric acid; 3-ureidoisobutyric acid; 5,6-dihydrothymine; 5,6-dihydrouracil; 5-O-phosphono-alpha-D-ribofuranosyl diphosphate; ADP; ATP; CDP; CTP; L-glutamine; N-carbamoyl-L-aspartic acid; N-carbamoyl-beta-alanine; UDP; UTP; alpha-D-ribose 1-phosphate; ammonia; beta-alanine; carbamoyl phosphate; cytidine; cytidine 5'-monophosphate; dCDP; dCTP; dTDP; dTMP; dTTP; dUDP; dUMP; dUTP; dihydrofolic acid; hydrogencarbonate; hydroquinone; orotic acid; orotidine 5'-phosphate; phosphate(3-); thioredoxin; thioredoxin disulfide; thymidine; thymine; uracil; uridine; uridine 5'-monophosphate